Organism: Homo sapiens

Components:
1. USH2A (Usherin, UniProt O75445)
2. ADGRV1 (Adhesion G protein-coupled receptor V1, UniProt Q8WXG9)
3. PDZD7 (PDZ domain-containing protein 7, UniProt Q9H5P4)
4. WHRN (Whirlin, UniProt Q9P202)

Disease: A syndrome characterized by congenital, bilateral sensorineural hearing loss that is mild to moderate in the low frequencies and severe to profound in the higher frequencies, no abnormalities in the vestibular system, and retinitis pigmentosa. [MONDO:0016484]; Retinitis pigmentosa (RP) is an inherited retinal dystrophy leading to progressive loss of the photoreceptors and retinal pigment epithelium and resulting in blindness usually after several decades. [ MONDO:0019200 ]; Autosomal recessive form of nonsyndromic deafness [MONDO:0019588]
Evidence: biological system reconstruction evidence based on inference from background scientific knowledge used in manual assertion (ECO:0005547)
References: PMID 33193648

Complex: USH2 complex
Complex Portal accession: CPX-2821
Also called: Ankle link complex

Required for cochlear stereociliary bundle development. essential for stereociliary diameter and differentiation in inner ear hair cells and for stereociliary rigidity and V-shaped three-row organization in outer ear hair cells. Form ankle links, thin fibers that connect the bases of neighboring stereocilia and only exist during development. Defects in the complex result in disorganization of the stereocilia bundle. The complex may also form in photo receptors although the presence of PDZD7 has not been proven in that location.

Properties: Interactions among the four proteins in the complex are mainly mediated by PDZ domains, which usually have weak binding affinities in the micromolar range. The four proteins probably associate and dissociate frequently, resulting in a complex with a variable molar ratio of its four components.

Gene Ontology: USH2 complex (GO:1990696); inner ear receptor cell differentiation (GO:0060113); stereocilia ankle link (GO:0002141)